FLT1: innate immunity interactions
Curated in InnateDB. Organism: Homo sapiens.

- FLT1 physically interacts with STAT1 (physical interaction). coimmunoprecipitation, B cell, peripheral blood mononuclear cell, PMID 15703780
- FLT1 physically interacts with STAT3 (physical interaction). coimmunoprecipitation, B cell, peripheral blood mononuclear cell, PMID 15703780
- Phosphorylation of FLT1 by SRPK1 (phosphorylation reaction; SRPK1 as enzyme, FLT1 as enzyme target). protein kinase assay, PMID 23602568